A mathematical model

Component input_values
  values: BFN = 2.79521 L per minute, OVA = 204.497 mL per L, HM = 40.0381, AOM = 1.00002

This is Guyton Model: non_muscle_O2_delivery (CellML model, repository biosimulations/biosimulations-physiome).

Publication: PMID 4334846

This is a CellML 1.1 version of the Non-muscle Oxygen Delivery Module of the Guyton Circulation model. To run, click on "Solve using OpenCell" and all dependent files and components will be imported. To run offline, please download all files from the workspace into the same directory and open "NM_O2_Delivery_parent.cellml" in OpenCell.
This CellML model has been validated. Due to the differences between procedural code (in this case C-code) and declarative languages (CellML), some aspects of the original model were not able to be encapsulated by the CellML model (such as the damping of variables). This may effect the transient behaviour of the model, however the steady-state behaviour would remain the same. The equations in this file and the steady-state output from the model conform to the results from the MODSIM program.
Arthur Guyton (1919-2003) was an American physiologist who became famous for his 1950s experiments in which he studied the physiology of cardiac output and its relationship with the peripheral circulation. The results of these experiments challenged the conventional wisdom that it was the heart itself that controlled cardiac output. Instead Guyton demonstrated that it was the need of the body tissues for oxygen which was the real regulator of cardiac output. The "Guyton Curves" describe the relationship between right atrial pressures and cardiac output, and they form a foundation for understanding the physiology of circulation.
The Guyton model of fluid, electrolyte, and circulatory regulation is an extensive mathematical model of human circulatory physiology, capable of simulating a variety of experimental conditions, and contains a number of linked subsystems relating to circulation and its neuroendocrine control.
This is a CellML translation of the Guyton model of the regulation of the circulatory system. The complete model consists of separate modules each of which characterise a separate physiological subsystems. The Circulation Dynamics is the primary system, to which other modules/blocks are connected. The other modules characterise the dynamics of the kidney, electrolytes and cell water, thirst and drinking, hormone regulation, autonomic regulation, cardiovascular system etc, and these feedback on the central circulation model. The CellML code in these modules is based on the C code from the programme C-MODSIM created by Dr Jean-Pierre Montani.
The tissues of the body are divided into non-muscle tissues and muscle tissues, and the delivery of oxygen to each one of these is calculated separately. The principal reason for this separation is that during muscle activity, the delivery of oxygen to the muscles increases tremendously and correspondingly affects the blood flow through the muscles. This particular CellML model describes the delivery of oxygen to the non-muscle tissues, and several aspects of local cellular usage of oxygen are also calculated.
There are several publications referring to the Guyton model. One of these papers is cited below:
Circulation: Overall Regulation, A.C. Guyton, T.G. Coleman, and H.J. Granger, 1972, Annual Review of Physiology , 34, 13-44. PubMed ID: 4334846